Pathway figure: Effect of TD-198946 on NP cells
Paper: The small compound, TD-198946, protects against intervertebral degeneration by enhancing glycosaminoglycan synthesis in nucleus pulposus cells. Junichi Kushioka, et al. Sci Rep. 2020;10:14190. PMC7447806, F6
Text mining of the figure suggests these Homo sapiens genes: PIK3CA, PIK3CB, PIK3CD, PIK3CG, PIK3R3, PIK3R4, PIK3R5, PIK3R6, PIK3R1, PIK3R2, AKT1, AKT2, AKT3, ACAN, HAS2

Caption: The effect of TD-198946 on NP cells. The administration of TD-198946 activated the PI3K/Akt signaling pathway and increased the expression of Acan and Has2 in NP cells. Thus, the increased GAG production from NP cells preserved the intervertebral disc height and NP structure. TD TD-198946, GAG glycosaminoglycan, NP nucleus pulposus, PI3K phosphoinositide 3-kinase.
